CtBP core complex

Organism: Homo sapiens

Subunits:
Lysine-specific histone demethylase 1A (KDM1A, UniProt O60341), EC 1.-.-.-. Histone demethylase that demethylates both 'Lys-4' (H3K4me) and 'Lys-9' (H3K9me) of histone H3, thereby acting as a coactivator or a corepressor, depending on the context. Acts by oxidizing the substrate by FAD to generate the corresponding imine that is subsequently hydrolyzed. Acts as a corepressor by mediating demethylation of H3K4me, a specific tag for epigenetic transcriptional activation. Demethylates both mono- (H3K4me1) and di-methylated (H3K4me2) H3K4me. May play a role in the repression of neuronal genes. Alone, it is unable to demethylate H3K4me on nucleosomes and requires the presence of RCOR1/CoREST to achieve such activity. Also acts as a coactivator of androgen receptor (ANDR)-dependent transcription, by being recruited to ANDR target genes and mediating demethylation of H3K9me, a specific tag for epigenetic transcriptional repression. The presence of PRKCB in ANDR-containing complexes, which mediates phosphorylation of 'Thr- 6' of histone H3 (H3T6ph), a specific tag that prevents demethylation H3K4me, prevents H3K4me demethylase activity of KDM1A. Demethylates di-methylated 'Lys-370' of p53/TP53 which prevents interaction of p53/TP53 with TP53BP1 and represses p53/TP53-mediated transcriptional activation. Demethylates and stabilizes the DNA methylase DNMT1. Required for gastrulation during embryogenesis
C-terminal-binding protein 1 (CTBP1, UniProt Q13363), EC 1.1.1.-. Involved in controlling the equilibrium between tubular and stacked structures in the Golgi complex. Functions in brown adipose tissue (BAT) differentiation. Corepressor targeting diverse transcription regulators such as GLIS2. Has dehydrogenase activity
C-terminal-binding protein 2 (CTBP2, UniProt P56545). Corepressor targeting diverse transcription regulators. Functions in brown adipose tissue (BAT) differentiation (By similarity).
Histone-lysine N-methyltransferase EHMT1 (EHMT1, UniProt Q9H9B1), EC 2.1.1.-; 2.1.1.43. Histone methyltransferase that specifically mono- and dimethylates 'Lys-9' of histone H3 (H3K9me1 and H3K9me2, respectively) in euchromatin. H3K9me represents a specific tag for epigenetic transcriptional repression by recruiting HP1 proteins to methylated histones. Also weakly methylates 'Lys-27' of histone H3 (H3K27me). Also required for DNA methylation, the histone methyltransferase activity is not required for DNA methylation, suggesting that these 2 activities function independently. Probably targeted to histone H3 by different DNA-binding proteins like E2F6, MGA, MAX and/or DP1. During G0 phase, it probably contributes to silencing of MYC- and E2F-responsive genes, suggesting a role in G0/G1 transition in cell cycle. In addition to the histone methyltransferase activity, also methylates non-histone proteins: mediates dimethylation of 'Lys-373' of p53/TP53.
Histone-lysine N-methyltransferase EHMT2 (EHMT2, UniProt Q96KQ7), EC 2.1.1.-; 2.1.1.43. Histone methyltransferase that specifically mono- and dimethylates 'Lys-9' of histone H3 (H3K9me1 and H3K9me2, respectively) in euchromatin. H3K9me represents a specific tag for epigenetic transcriptional repression by recruiting HP1 proteins to methylated histones. Also mediates monomethylation of 'Lys-56' of histone H3 (H3K56me1) in G1 phase, leading to promote interaction between histone H3 and PCNA and regulating DNA replication. Also weakly methylates 'Lys-27' of histone H3 (H3K27me). Also required for DNA methylation, the histone methyltransferase activity is not required for DNA methylation, suggesting that these 2 activities function independently. Probably targeted to histone H3 by different DNA-binding proteins like E2F6, MGA, MAX and/or DP1. May also methylate histone H1. In addition to the histone methyltransferase activity, also methylates non-histone proteins: mediates dimethylation of 'Lys-373' of p53/TP53. Also methylates CDYL, WIZ, ACIN1, DNMT1, HDAC1, ERCC6, KLF12 and itself.
Histone deacetylase 1 (HDAC1, UniProt Q13547), EC 3.5.1.98. Responsible for the deacetylation of lysine residues on the N-terminal part of the core histones (H2A, H2B, H3 and H4). Histone deacetylation gives a tag for epigenetic repression and plays an important role in transcriptional regulation, cell cycle progression and developmental events. Histone deacetylases act via the formation of large multiprotein complexes. Deacetylates SP proteins, SP1 and SP3, and regulates their function. Component of the BRG1-RB1-HDAC1 complex, which negatively regulates the CREST-mediated transcription in resting neurons. Upon calcium stimulation, HDAC1 is released from the complex and CREBBP is recruited, which facilitates transcriptional activation. Deacetylates TSHZ3 and regulates its transcriptional repressor activity. Deacetylates 'Lys-310' in RELA and thereby inhibits the transcriptional activity of NF-kappa-B. Deacetylates NR1D2 and abrogates the effect of KAT5-mediated relieving of NR1D2 transcription repression activity. Component of a RCOR/GFI/KDM1A/HDAC complex that suppresses, via histone deacetylase (HDAC) recruitment, a number of genes implicated in multilineage blood cell development. Involved in CIART-mediated transcriptional repression of the circadian transcriptional activator: CLOCK-ARNTL/BMAL1 heterodimer. Required for the transcriptional repression of circadian target genes, such as PER1, mediated by the large PER complex or CRY1 through histone deacetylation.
Histone deacetylase 2 (HDAC2, UniProt Q92769), EC 3.5.1.98. Forms transcriptional repressor complexes by associating with MAD, SIN3, YY1 and N-COR. Interacts in the late S-phase of DNA-replication with DNMT1 in the other transcriptional repressor complex composed of DNMT1, DMAP1, PCNA, CAF1. Deacetylates TSHZ3 and regulates its transcriptional repressor activity
REST corepressor 1 (RCOR1, UniProt Q9UKL0). Essential component of the BHC complex, a corepressor complex that represses transcription of neuron-specific genes in non-neuronal cells. The BHC complex is recruited at RE1/NRSE sites by REST and acts by deacetylating and demethylating specific sites on histones, thereby acting as a chromatin modifier. In the BHC complex, it serves as a molecular beacon for the recruitment of molecular machinery, including MeCP2 and SUV39H1, that imposes silencing across a chromosomal interval. Plays a central role in demethylation of Lys-4 of histone H3 by promoting demethylase activity of KDM1A on core histones and nucleosomal substrates. It also protects KDM1A from the proteasome. Component of a RCOR/GFI/KDM1A/HDAC complex that suppresses, via histone deacetylase (HDAC) recruitment, a number of genes implicated in multilineage blood cell development and controls hematopoietic differentiation.
Zinc finger E-box-binding homeobox 1 (ZEB1, UniProt P37275). Inhibits interleukin-2 (IL-2) gene expression. May be responsible for transcriptional repression of the IL-2 gene. Enhances or represses the promoter activity of the ATP1A1 gene depending on the quantity of cDNA and on the cell type